Organism: Homo sapiens
Source: DisGeNet, disease

Members (4):
ATP13A2, CLN3, CLN6, TPP1

Category: Adult Neuronal Ceroid Lipofuscinosis